Pathway figure: CpG-ODN induced antimicrobial immunity in neonatal chicks involves a substantial shift in serum metabolic profiles
Paper: CpG-ODN induced antimicrobial immunity in neonatal chicks involves a substantial shift in serum metabolic profiles. Kalhari Bandara Goonewardene, et al. Sci Rep. 2021;11:9028. PMC8079682, F5

Caption: Metabolic pathway map. Pathway map incorporating metabolic differences between IPL CpG-ODN treatment and DW control (left half of each metabolite box) and between IM CpG-ODN treatment and DW control (right half of each metabolite box). According to the Student’s t test (Table , ), metabolite boxes with a green background were significantly higher in CpG-ODN vs. DW controls, while metabolite boxes with a red background were lower in CpG-ODN compared to DW controls, 24 h post treatment. Higher levels of significance and fold change are reflected by a darker color, and lower levels and trends by a lighter color. Uncolored part of a box indicates metabolites that did not show any trend of change in concentrations between CpG-ODN and DW controls. Full arrows represent one-step metabolic conversion, and broken arrows depict at least two steps between a precursor and its derivative. Essential amino acids are in blue text, and metabolic events or location are in italic text with different colors. In animals, acetyl-CoA cannot be used as a substrate for gluconeogenesis. The two reactions depend on each other. ? Unestablished in chickens.
